EC 3.4.22.8: clostripain (BRENDA) (part 2 of 2)
Reaction: Preferential cleavage: Arg-/-, including Arg-/-Pro, but not Lys-

Protein in Clostridium perfringens: studied in [Manabe 2010, Chakravorty 2011]
Substrates and products in Clostridium perfringens: Ac-L-Lys-4-nitroanilide + H2O -> N2-acetyl-L-Lys + 4-nitroaniline [Manabe 2010]; benzoyl-L-Arg-4-nitroanilide + H2O -> benzoyl-L-Arg + 4-nitroaniline [Manabe 2010]; benzoyl-Lys-4-nitroanilide + H2O -> benzoyl-Lys + 4-nitroaniline [Manabe 2010]; azocasein + H2O -> ? [Chakravorty 2011]
KM in Clostridium perfringens: 0.852 mM for benzoyl-L-Arg-4-nitroanilide [Manabe 2010]; 25.4 mM for Ac-L-Lys-4-nitroanilide [Manabe 2010]
kcat in Clostridium perfringens: 22.53 s-1 for Ac-L-Lys-4-nitroanilide [Manabe 2010]; 109.3 s-1 for benzoyl-L-Arg-4-nitroanilide [Manabe 2010]
kcat/KM in Clostridium perfringens: 0.887 mM-1 s-1 for Ac-L-Lys-4-nitroanilide [Manabe 2010]; 128.3 mM-1 s-1 for benzoyl-L-Arg-4-nitroanilide [Manabe 2010]
Specific activity in Clostridium perfringens: 0.172 µmol/min/mg (substrate benzoyl-L-Lys-4-nitroanilide) [Manabe 2010]; 4.28 µmol/min/mg (substrate benzoyl-L-Arg-4-nitroanilide) [Manabe 2010]; 25.45 µmol/min/mg (substrate Ac-L-Lys-4-nitroanilide) [Manabe 2010]; 123.5 µmol/min/mg (substrate benzoyl-L-Arg-4-nitroanilide) [Manabe 2010]
Function in Clostridium perfringens: malfunction (disruption of the alpha-clostripain gene does not affect alpha-toxin and perfringolysin O production or hemoglobin degradation) [Chakravorty 2011]; physiological function (alpha-clostripain is not essential for the pathogenesis of Clostridium perfringens-mediated myonecrosis in mice) [Chakravorty 2011]
Subunits in Clostridium perfringens: dimer (38000, 15000 /16000, SDS-PAGE, 38195, 14916 /15374, TOF mass spectrometry, generated on autocatalytic removal of the propeptide and linker undecapeptide from a single precursor peptide (light chains differ in the N-terminal cleavage site)) [Manabe 2010]
Molecular weight in Clostridium perfringens: 38000 Da (38000, 15000 /16000, SDS-PAGE, 38195, 14916 /15374, TOF mass spectrometry, generated on autocatalytic removal of the propeptide and linker undecapeptide from a single precursor peptide (light chains differ in the N-terminal cleavage site)) [Manabe 2010]
pH optimum in Clostridium perfringens: 6.5 (substrates: Bz-L-Arg-p-nitroanilide and Ac-L-Lys-4-nitroanilide) [Manabe 2010]
Cloning in Clostridium perfringens: overexpressed in Clostridium perfringens strain 13 [Manabe 2010]
Purification in Clostridium perfringens: cation-exchange chromatography (SP-Sepharose), ultrafiltration [Manabe 2010]
Names used in Clostridium perfringens: clostripain-like protease [Manabe 2010]; alpha-clostripain [Chakravorty 2011]

Protein in Hathewaya histolytica ATCC 19401: cloSI (P09870) [Tanaka 2011]; studied in [Jankowska-Steifer 2011]
Substrates and products in Hathewaya histolytica ATCC 19401: acyl-L-lysine-4-nitroanilide + H2O -> acyl-L-lysine + 4-nitroaniline [Tanaka 2011]; Nalpha-benzoyl-L-arginine-4-nitroanilide + H2O -> Nalpha-benzoyl-L-arginine + 4-nitroaniline (the enzyme exhibits strict specificity for arginine at the P1 position, the enzyme displays 2fold higher specific activity with N-benzoyl-L-arginine-4-nitroanilide compared to acyl-L-lysine-4-nitroanilide) [Tanaka 2011]; Nalpha-benzoyl-L-arginine ethyl ester + H2O -> ? [Jankowska-Steifer 2011]

Protein in Clostridium sp.: studied in [Kim 2007]
Substrates and products in Clostridium sp.: proinsulin fusion protein + H2O -> insulin + ? (clostripain specifically cleaves the arginine residues in the leader peptide and in the C-peptide) [Kim 2007]
Cloning in Clostridium sp.: clostripain gene is modified and its signal sequence is replaced with that of penicillin G acylase. The core clostripain protein fused to the penicillin G acylase signal peptide is also prepared. With regard to the expression of the clostripain precursors, the majority of clostripain activity is observed in the culture media, thereby indicating that both the clostripain signal peptide and the penicillin G acylase signal peptide are recognized in the Escherichia coli secretion pathway, and the precursors successfully mature into the active form. The activity is rather low when the core protein is expressed, which indicates that the clostripain pro-peptide is important in the formation of the active enzyme in Escherichia coli [Kim 2007]
Application in Clostridium sp.: synthesis (recombinant clostripain might prove useful in the production of insulin from the proinsulin fusion protein) [Kim 2007]

Protein in Clostridium perfringens 13: studied in [Manabe 2010]
Substrates and products in Clostridium perfringens 13: Ac-L-Lys-4-nitroanilide + H2O -> N2-acetyl-L-Lys + 4-nitroaniline [Manabe 2010]; benzoyl-L-Arg-4-nitroanilide + H2O -> benzoyl-L-Arg + 4-nitroaniline [Manabe 2010]; benzoyl-Lys-4-nitroanilide + H2O -> benzoyl-Lys + 4-nitroaniline [Manabe 2010]

Protein in Clostridium perfringens JIR325: studied in [Chakravorty 2011]
Substrates and products in Clostridium perfringens JIR325: azocasein + H2O -> ? [Chakravorty 2011]

Protein in Hathewaya histolytica ATCC 17859 / Hathewaya histolytica ATCC 17860 / Hathewaya histolytica ATCC 25770 / Hathewaya histolytica ATCC 6282 / Hathewaya histolytica ATCC 8034: studied in [Jankowska-Steifer 2011]
Substrates and products in Hathewaya histolytica ATCC 17859 / Hathewaya histolytica ATCC 17860 / Hathewaya histolytica ATCC 25770 / Hathewaya histolytica ATCC 6282 / Hathewaya histolytica ATCC 8034: Nalpha-benzoyl-L-arginine ethyl ester + H2O -> ? [Jankowska-Steifer 2011]

References:
[Kim 2007] Kim, C.K.; Lee, S.Y.; Kwon, O.J.; Lee, S.M.; Nah, S.Y.; Jeong, S.M. Secretory expression of active clostripain in Escherichia coli (2007), J. Biotechnol., 131, 346-352.
[Manabe 2010] Manabe, S.; Nariya, H.; Miyata, S.; Tanaka, H.; Minami, J.; Suzuki, M.; Taniguchi, Y.; Okabe, A. Purification and characterization of a clostripain-like protease from a recombinant Clostridium perfringens culture (2010), Microbiology, 156, 561-569.
[Chakravorty 2011] Chakravorty, A.; Awad, M.M.; Hiscox, T.J.; Cheung, J.K.; Carter, G.P.; Choo, J.M.; Lyras, D.; Rood, J.I. The cysteine protease alpha-clostripain is not essential for the pathogenesis of Clostridium perfringens-mediated myonecrosis (2011), PLoS ONE, 6, e22762.
[Tanaka 2011] Tanaka, H.; Nariya, H.; Suzuki, M.; Houchi, H.; Tamai, E.; Miyata, S.; Okabe, A. High-level production and purification of clostripain expressed in a virulence-attenuated strain of Clostridium perfringens (2011), Protein Expr. Purif., 76, 83-89.
[Jankowska-Steifer 2011] Jankowska-Steifer, E.; Martirosian, G.; Ekiel, A.; Komar, A.; Wiechula, B.; Jozwiak, J.; Cieslik, P.; Moskalewski, S. Vacuolating, lethal, collagenase and clostripain activities of six reference ATCC Clostridium histolyticum strains (2011), World J. Microbiol. Biotechnol., 27, 1689-1694.